Type: protein
Organism: Homo sapiens

Targets:
1. [this protein] up-regulates the activity of GNA13 by binding. PMID 37742189
2. [this protein] up-regulates the activity of GNA14 by binding. PMID 31160049
3. [this protein] up-regulates the activity of GNA15 by binding. PMID 37742189
4. [this protein] up-regulates the activity of GNAI1 by binding. PMID 31160049
5. [this protein] up-regulates the activity of GNAI3 by binding. PMID 31160049
6. [this protein] up-regulates the activity of GNAL by binding. PMID 31160049
7. [this protein] up-regulates the activity of GNAO1 by binding. PMID 31160049, PMID 37742189
8. [this protein] up-regulates the activity of GNAQ by binding. PMID 31160049
9. [this protein] up-regulates the activity of GNAS by binding. PMID 31160049, PMID 37742189
10. [this protein] up-regulates the activity of GNAZ by binding. PMID 31160049

Regulator: HTR4
Identifier: Q13639
Protein name: 5-hydroxytryptamine receptor 4